2-(formamido)-N1-(5-phosphoribosyl)acetamidine cyclo-ligase (ADP-forming)
KEGG reaction R04208

Equation:
ATP + 2-(Formamido)-N1-(5'-phosphoribosyl)acetamidine <=> ADP + Orthophosphate + Aminoimidazole ribotide

Compounds:
ATP (C00002, C10H16N5O13P3)
ADP (C00008, C10H15N5O10P2)
Orthophosphate (C00009, H3PO4)
Aminoimidazole ribotide (C03373, C8H14N3O7P)
2-(Formamido)-N1-(5'-phosphoribosyl)acetamidine (C04640, C8H16N3O8P)

Substrate-product pairs:
ATP / ADP (RC00002)
Aminoimidazole ribotide / 2-(Formamido)-N1-(5'-phosphoribosyl)acetamidine (RC01100)

Pathways:
Purine metabolism (map00230)
Metabolic pathways (map01100)
Biosynthesis of secondary metabolites (map01110)

Modules:
De novo purine biosynthesis, PRPP + glutamine => IMP (M00048)

Enzymes:
phosphoribosylformylglycinamidine cyclo-ligase (EC 6.3.3.1)

Orthologs:
phosphoribosylformylglycinamidine cyclo-ligase (purM, K01933): Arabidopsis PUR5; E. coli purM
phosphoribosylamine--glycine ligase / phosphoribosylglycinamide formyltransferase / phosphoribosylformylglycinamidine cyclo-ligase (GART, K11787): human GART
phosphoribosylamine--glycine ligase / phosphoribosylformylglycinamidine cyclo-ligase (ADE5, K11788): budding yeast ADE57

Cross-references:
RHEA: 23035
